Multiple mechanisms of SFRP1 involvement in Wnt signaling pathway
Epigenetics of SFRP1: The Dual Roles in Human Cancers. Rashidah Baharudin, et al. Cancers (Basel). 2020 Feb;12(2):445. PMC7072595, F3

Schematic diagram of multiple mechanisms of SFRP1 involvement in Wnt signaling pathway. (A) SFRP1 inhibits Wnt activity by directly binding to the ligand of Wnt protein through its netrin (NTR) domain. (B) SFRP1 antagonizes the Wnt signaling pathway by bypassing the interaction with the Wnt ligand and directly binding to the cytoplasmic β-catenin. (C) SFRP1 binds directly with the Fz receptor through the cycteine-rich domain (CRD) motif preventing the binding of Wnt ligands to the receptor. This causes the β-catenin molecules to combine with the destruction complex and undergo phosphorylation by glycogen synthase kinase (GSK-3β) and casein kinase (CK1). The phosphorylated β-catenin triggers ubiquitination by β-TrCP and initiates proteasomal degradation. (D) In the absence of SFRP1, the Wnt ligand binds to the Fz receptor and results in the recruitment of Dvl and destruction complex to the membrane. The destruction complex is inactivated by Dvl polymers and leads to the accumulation of β-catenin molecules in the cytoplasm. Then, the accumulated β-catenin molecules enter the nucleus and recruit histone-modifying coactivators, Pygo and Bcl-9, to activate Wnt target genes’ transcription.

Text mining of the figure suggests these Homo sapiens genes: SFRP1, GSK3B, CTNNB1, APC
